EC 1.14.18.1: tyrosinase (BRENDA) (part 3 of 21)
Reaction: 2 L-dopa + O2 = 2 dopaquinone + 2 H2O

Pomerantz, S.H.; Murthy, V.V. Purification and properties of tyrosinases from Vibrio tyrosinaticus (1974), Arch. Biochem. Biophys., 160, 73-82.
Organisms: Vibrio tyrosinaticus
Protein: 2 isoenzymes
Substrates and products: 2 L-dopa + O2 <=> 2 dopaquinone + 2 H2O; D-tyrosine + O2 <=> ?; L-dopa + 1/2 O2 <=> dopaquinone + H2O; L-DOPA + O2 <=> dopaquinone + H2O; L-tyrosine + O2 <=> dopaquinone + H2O; L-tyrosine + O2 <=> L-DOPA + H2O
Inhibitors (-): CN-; diethyldithiocarbamate (10 mM, 80% inactivation, activity is restored by incubation with 0.01 mM Cu2+, Mn2+, Cd2+ or Fe2+)
Ki: 0.095 mM for CN- (competitive vs. tyrosine); 0.267 mM for diethyldithiocarbamate (noncompetitive vs. tyrosine)
KM: 2.2 mM for D-tyrosine (isoenzyme A); 3.1 mM for L-tyrosine (isoenzyme A and B); 36 mM for L-Dopa (isoenzyme A); 67 mM for L-Dopa (isoenzyme B)
kcat: 75 s-1 for L-Dopa (isoenzyme A); 90 s-1 for L-Dopa (isoenzyme B); 100 s-1 for L-tyrosine (isoenzyme A and B)
Specific activity: 46 µmol/min/mg (isoenzyme A); 137 µmol/min/mg (isoenzyme B)
Molecular weight: 38500 Da (isoenzyme B, gel filtration); 40000 Da (isoenzyme A, gel filtration)
pH optimum: 6.6-7.8
pH range: 5.7-7.8 (pH 5.7: 50% of maximal activity, pH 6.6-7.8: optimum)

Madhosingh, C.; Sundberg, L. Purification and properties of tyrosinase inhibitor from mushroom (1974), FEBS Lett., 49, 156-158.
Organisms: Agaricus hortensis
Protein: mushroom
Inhibitors (-): inhibitor peptide (2 natural occuring inhibitors: a 1200 Da peptide that inhibits tyrosinase competitively and second uncharacterized peptide)

Coggon, P.; Moss, G.A.; Sanderson, G.W. Tea catechol oxidase: isolation, purification and kinetic characterization (1973), Phytochemistry, 12, 1947-1955.
Organisms: Camellia sinensis
Protein: tea
Substrates and products: 2 catechol + O2 <=> 2 1,2-benzoquinone + 2 H2O; catechin + O2 <=> catechin-O-quinone + H2O; epicatechin + O2 -> ?; epicatechin gallate + O2 -> ?; epigallocatechin + O2 <=> epigallocatechin-O-quinone + H2O; epigallocatechin gallate + O2 -> ?; pyrogallol + O2 <=> ?
KM: 0.2 mM for catechol; 0.7 mM for pyrogallol; 1.4 mM for epicatechin; 1.6 mM for catechin; 2 mM for epigallocatechin gallate; 2 mM for epicatechin gallate; 2.2 mM for epigallocatechin
Specific activity: 105 µmol/min/mg
pH optimum: 5.7 (substrate catechol)
Storage: -40°C, 2 months, 60% loss of activity

Stelzig, D.A.; Akhtar, S.; Ribeiro, S. Catechol oxidase of red delicious apple peel (1972), Phytochemistry, 11, 535-539.
Organisms: Malus sp.
Protein: apple, var. red delicious
Specific activity: 8.4 ml O2/min/mg
Localisation: particle-bound
Source tissue: peel
Post-translational modification: ribonucleoprotein
pH optimum: 4.2 (optima at pH 4.2 and pH 7.0); 7 (optima at pH 4.2 and pH 7.0)
Purification: Triton X-100, butanol extraction, calcium phosphate gel

Pomerantz, S.H.; Li, J.P.C. Tyrosinases (hamster melanoma) (1970), Methods Enzymol., 17A, 620-626.
Organisms: Mesocricetus auratus
Natural substrates and products: L-tyrosine + O2 + AH2 -> L-3,4-dihydroxyphenylalanine + H2O + A
KM: 0.77 mM for Dopa (enzyme fraction II)
Specific activity: 45 µmol/min/mg (enzyme fraction II)
Source tissue: melanoma cell

Horowitz, N.H.; Fling, M.; Horn, G. Tyrosinase (Neurospora crassa) (1970), Methods Enzymol., 17A, 615-620.
Organisms: Neurospora crassa
Inhibitors (-): 1-Phenyl-2-thiourea; CN-; diethyldithiocarbamate; Thiourea
kcat: 317 s-1 for L-Dopa
Specific activity: 540 µmol/min/mg
pH optimum: 5-8 (dopa oxidation)
Storage: 4°C, 60% ammonium sulfate, several months, no loss of activity
Purification: ammonium sulfate, Sephadex G-100, celite

Nelson, R.M.; Mason, H.S. Tyrosinase (mushroom) (1970), Methods Enzymol., 17A, 626-632.
Organisms: Agaricus bisporus
Protein: alpha-, beta-, gamma-, and delta-tyrosinase
Molecular weight: 118600-119500 Da (beta-tyrosinase, sedimentation equilibrium); 118800 Da (gamma-tyrosinase, sedimentation equilibrium)
Purification: alpha-, beta-, gamma- and delta tyrosinase, ammonium sulfate, hydroxylapatite

Vanneste, W.H.; Zuberb hler, A. Copper-containing oxygenases (1974), Mol. Mech. Oxygen Activ. (Hayaishi, O., ed.) Academic Press, New York, New York, 371-404.
Organisms: Agaricus bisporus, Mammalia, Mushroom
Protein: 4 isoenzymes [Mushroom]
Metals and ions: copper [Mammalia]
Subunits: tetramer [Mushroom]; tetramer (4 * 30000, SDS-PAGE) [Agaricus bisporus]
Molecular weight: 30000 Da (4 * 30000, SDS-PAGE) [Agaricus bisporus]; 123800 Da (alpha, beta and gamma isoenzymes, sedimetation equilibrium) [Mushroom]

Kwon, B.S.; Walkulchik, M.; Haq, A.K.; Halaban, R.; Kestler, D. Sequence analysis of mouse tyrosinase cDNA and the effect of melanotropin on its gene expression (1988), Biochem. Biophys. Res. Commun., 153, 1301-1309.
Organisms: Mus musculus
Source tissue: melanoma cell

Muller, G.; Ruppert, S.; Schmid, E.; Schutz, G. Functional analysis of alternatively spliced tyrosinase gene transcripts (1988), EMBO J., 7, 2723-2730.
Organisms: Mus musculus
Source tissue: melanoma cell

Fuller, B.B.; Lundsford, J.B.; Iman, D.S. alpha-Melanocyte-stimulating hormone regulation of tyrosinase in Cloudman S-91 mouse melanoma cell cultures (1987), J. Biol. Chem., 262, 4024-4033.
Organisms: Mus musculus
Source tissue: melanoma cell

Flurkey, W.H. In vitro biosynthesis of Vicia faba polyphenoloxidase (1985), Plant Physiol., 79, 564-567.
Organisms: Vicia faba
Source tissue: fruit

Vaughn, K.C.; Duke, S.O. Tentoxin-induced loss of plastidic polyphenol oxidase (1981), Physiol. Plant., 53, 421-428.
Organisms: Vigna radiata
Source tissue: fruit

King, R.S.; Flurkey, W.H. Effects of limited proteolysis on broad bean polyphenoloxidase (1987), J. Sci. Food Agric., 41, 231-240.
Organisms: Vicia faba
Source tissue: fruit

Kwon, B.S.; Haq, A.K.; Pomerantz, S.H.; Halaban, R. Isolation and sequence of a cDNA clone for human tyrosinase that maps at the mouse c-albino locus [published erratum appears in Proc Natl Acad Sci U S A 1988 Sep;85(17):6352] (1987), Proc. Natl. Acad. Sci. USA, 84, 7473-7477.
Organisms: Homo sapiens
Source tissue: melanoma cell

Strothkamp, K.; Jolly, R.; Mason, H.S. Quaternary structure of mushroom tyrosinase (1976), Biochem. Biophys. Res. Commun., 70, 519-524.
Organisms: Agaricus bisporus
Source tissue: fruit

McIntyre, R.J.; Vaughan, P.F.T. Kinetic studies on the hydroxylation of p-coumaric acid to caffeic acid by spinach-beet phenolase (1975), Biochem. J., 149, 447-461.
Organisms: Beta vulgaris
Protein: spinach-beet
Reaction and mechanism: L-tyrosine + O2 = dopaquinone + H2O (2 o-diphenol + O2 = 2 o-quinone + 2 H2O i.e. catecholase activity, proposed mechanism for sequence of hydroxylase and catecholase); L-tyrosine + O2 = dopaquinone + H2O (monophenol + O2 = o-diphenol + H2O, i.e. cresolase activity, proposed mechanism for sequence of hydroxylase and catecholase)
Substrates and products: (R)-dopaxanthin + dehydroascorbic acid + O2 -> (R)-dopaxanthin quinone + L-ascorbic acid + H2O; caffeic acid + 1/2 O2 -> caffeoyl quinone + H2O; p-coumaric acid + O2 + AH2 -> caffeic acid + H2O + A (artificial electron donors: NADH, dimethyltetrahydropteridine and ascorbic acid)
Inhibitors (-): 3,4-dihydroxybenzoic acid; Bathocuproine sulfonate; benzoic acid; CO; diethyldithiocarbamate; p-hydroxybenzoic acid
Ki: 0.0013 mM for diethyldithiocarbamate (vs. O2); 0.0119 mM for diethyldithiocarbamate (vs. p-coumaric acid); 0.0162 mM for CO (vs. O2); 0.062 mM for CO (vs. p-coumaric acid); 0.15 mM for CO (vs. ascorbic acid); 0.277 mM for Bathocuproinesulfonate (vs. caffeic acid); 0.284 mM for Bathocuproinesulfonate (vs. O2); 0.338 mM for CO (vs. caffeic acid); 0.35 mM for 4-hydroxybenzoic acid (vs. O2); 0.375 mM for 4-hydroxybenzoic acid (vs. ascorbic acid); 0.45 mM for benzoic acid (vs. O2); 0.5 mM for 4-hydroxybenzoic acid (vs. p-coumaric acid); 0.52 mM for 3,4-dihydroxybenzoic acid (vs. O2); 0.561 mM for Bathocuproinesulfonate (vs. p-coumaric acid); 0.7 mM for benzoic acid (vs. p-coumaric acid); 0.75 mM for benzoic acid (vs. caffeic acid); 0.75 mM for 4-hydroxybenzoic acid (vs. caffeic acid); 0.825 mM for Bathocuproinesulfonate (vs. ascorbic acid)
KM: 0.067 mM for O2 (electron donor ascorbic acid); 0.133 mM for ascorbic acid (electron donor ascorbic acid); 0.268 mM for p-coumaric acid (electron donor ascorbic acid)

Jimenez-Cervantes, C.; Garcia-Borron, J.C.; Valverde, P.; Solano, F.; Lozano, J.A. Tyrosinase isoenzymes in mammalian melanocytes. 1. Biochemical characterization of two melanosomal tyrosinases from B16 mouse melanoma (1993), Eur. J. Biochem., 217, 549-556.
Organisms: Mus musculus
Protein: B16 melanoma cells; high-mobility- and low-mobility tyrosinase
Activators (+): L-Dopa (low-mobility enzyme form shows an absolute requirement of L-dopa for tyrosine hydroxylation in contrast to high-mobility enzyme form)
Inhibitors (-): 1-Phenyl-2-thiourea
KM: 0.12 mM for L-tyrosine (high-mobility enzyme form); 0.23 mM for L-tyrosine (low-mobility enzyme form); 0.51 mM for L-Dopa (high-mobility enzyme form); 1.9 mM for L-Dopa (low-mobility enzyme form)
Source tissue: melanoma cell
Purification: high-mobility tyrosinase form, ammonium sulfate, hydroxyapatite, gel filtration, low-mobility tyrosinase form, DEAE-Sephadex, partial purification

Naish-Byfield, S.; Cooksey, C.J.; Riley, P.A. Oxidation of monohydric phenol substrates by tyrosinase: effect of dithiothreitol on kinetics (1994), Biochem. J., 304, 155-162.
Organisms: Agaricus bisporus
Activators (+): dithiothreitol small amounts abolish the characteristic lag phase of monohydric phenol oxidation without effect on the maximum rate of reaction or on the total O2 consumption
Inhibitors (-): DL-dithiothreitol very slight inhibition at 300 pmol/unit of enzyme

Jimenez-Cervantes, C.; Garcia-Borron, J.C.; Lozano, J.A.; Solano, F. Effect of detergents and endogenous lipids on the activity and properties of tyrosinase and its related proteins (1995), Biochim. Biophys. Acta, 1243, 421-430.
Organisms: Mus musculus
Stability: maximal stability in Tween 20, 0.25 mg/ml melanosomal lipids stabilize
Specific activity (µmol/min/mg): 2.5 dopa oxidation

Kanda, K.; Sato, T.; Ishii, S.; Enei, H.; Ejiri, S. Purification and properties of tyrosinase isozymes from the gill of Lentinus edodes fruiting body (1996), Biosci. Biotechnol. Biochem., 60, 1273-1278.
Organisms: Lentinula edodes
Protein: 6 isoenzymes
Substrates and products: 2 catechol + O2 <=> 2 1,2-benzoquinone + 2 H2O; L-DOPA + O2 <=> dopaquinone + H2O; L-tyrosine + O2 <=> L-DOPA + H2O; p-cresol + O2 <=> ?
Inhibitors (-): EDTA; kojic acid
Ki: 0.001 mM for kojic acid (isoenzyme A1); 0.001 mM for kojic acid (isoenzyme B3); 0.003 mM for kojic acid (isoenzyme A3); 0.003 mM for kojic acid (isoenzyme B1); 0.006 mM for kojic acid (isoenzyme A2); 0.007 mM for EDTA (isoenzyme A3); 0.008 mM for kojic acid (isoenzyme B2); 0.075 mM for EDTA (isoenzyme B3); 0.298 mM for EDTA (isoenzyme A1); 0.58 mM for EDTA (isoenzyme B1); 0.668 mM for EDTA (isoenzyme A2); 1.39 mM for EDTA (isoenzyme B2)
KM: 0.001 mM for p-Cresol (isoenzyme A3); 0.001 mM for p-Cresol (isoenzyme B1); 0.001 mM for p-Cresol (isoenzyme B2); 0.001 mM for p-Cresol (isoenzyme B3); 0.001 mM for p-Cresol (isozyme A3, B1, B2, or B3, at pH 6,0 and 30°C); 0.002 mM for p-Cresol (isoenzyme A1); 0.002 mM for p-Cresol (isozyme A1, at pH 6.0 and 30°C); 0.003 mM for p-Cresol (isoenzyme A2); 0.003 mM for p-Cresol (isozyme A2, at pH 6.0 and 30°C); 0.014 mM for L-tyrosine (isoenzyme A2); 0.014 mM for L-tyrosine (isoenzyme A3); 0.014 mM for catechol (isoenzyme A3); 0.014 mM for L-tyrosine (isoenzyme B1); 0.014 mM for L-tyrosine (isoenzyme B2); 0.014 mM for L-tyrosine (isoenzyme B3); 0.014 mM for catechol (isozyme A3, at pH 6.0 and 30°C); 0.014 mM for L-tyrosine (isozyme A2, A3, B1, B2, or B3, at pH 6,0 and 30°C); 0.015 mM for L-tyrosine (isoenzyme A1); 0.015 mM for L-tyrosine (isozyme A1, at pH 6.0 and 30°C); 0.018 mM for catechol (isoenzyme B3); 0.018 mM for catechol (isozyme B3, at pH 6.0 and 30°C); 0.074 mM for L-Dopa (isoenzyme B3); 0.074 mM for L-Dopa (isozyme B3, at pH 6.0 and 30°C); 0.085 mM for L-Dopa (isoenzyme A3); 0.085 mM for L-Dopa (isozyme A3, at pH 6.0 and 30°C); 0.087 mM for catechol (isoenzyme B1); 0.087 mM for catechol (isozyme B1, at pH 6.0 and 30°C); 0.089 mM for L-Dopa (isoenzyme A2); 0.089 mM for L-Dopa (isozyme A2, at pH 6.0 and 30°C); 0.09 mM for catechol (isoenzyme A1); 0.09 mM for catechol (isozyme A1, at pH 6.0 and 30°C); 0.091 mM for catechol (isoenzyme A2); 0.091 mM for catechol (isozyme A2, at pH 6.0 and 30°C); 0.104 mM for catechol (isoenzyme B2); 0.104 mM for catechol (isozyme B2, at pH 6.0 and 30°C); 0.185 mM for L-Dopa (isoenzyme B2); 0.185 mM for L-Dopa (isozyme B2, at pH 6.0 and 30°C); 1.2 mM for L-Dopa (isoenzyme B1); 1.2 mM for L-Dopa (isozyme B1, at pH 6.0 and 30°C); 2.2 mM for L-Dopa (isoenzyme A1); 2.2 mM for L-Dopa (isozyme A1, at pH 6.0 and 30°C)
Subunits: x * 55000 + x * 50000, isoenzymes B1 and B2, SDS-PAGE; x * 54000 + x * 49000, isoenzymes A1 and A2, SDS-PAGE; x * 55000 + x * 15000, isoenzyme B3, SDS-PAGE; x * 54000 + x * 15000, isoenzyme A3, SDS-PAGE
Molecular weight: 15000 Da (x * 55000 + x * 15000, isoenzyme B3, SDS-PAGE); 15000 Da (x * 54000 + x * 15000, isoenzyme A3, SDS-PAGE); 49000 Da (x * 54000 + x * 49000, isoenzymes A1 and A2, SDS-PAGE); 50000 Da (x * 55000 + x * 50000, isoenzymes B1 and B2, SDS-PAGE); 54000 Da (x * 54000 + x * 49000, isoenzymes A1 and A2, SDS-PAGE); 54000 Da (x * 54000 + x * 15000, isoenzyme A3, SDS-PAGE); 55000 Da (x * 55000 + x * 50000, isoenzymes B1 and B2, SDS-PAGE); 55000 Da (x * 55000 + x * 15000, isoenzyme B3, SDS-PAGE)
pH optimum: 6 (isoenzymes A3 and B3); 6.5 (isoenzymes A1, A2, B1 and B2)
Purification: protamine sulfate, ammonium sulfate, Superdex 75, DEAE-Sephacel, superdex 75, Q-Sepharose, isoenzymes A1-A3 and B1-B3

April, C.S.; Franz, T.; Kidson, S.H. The cloning and characterization of chick tyrosinase from a novel embryonic cDNA library (1996), Exp. Cell Res., 224, 372-378.
Organisms: Gallus gallus
Source tissue: melanoma cell
Post-translational modification: glycoprotein enzyme contains 9 potential N-glycosylation sites, Asn-X-Thr/Ser
Subunits: x * 58000, mature enzyme, deduced from amino acid sequence
Molecular weight: 58000 x * 58000, mature enzyme, deduced from amino acid sequence
Cloning: cloning of cDNA
Organism: expressed in retinal pigment epithelium

Espin, J.C.; Trujano, M.F.; Tudela, J.; Garcia-Canovas, F. Monophenolase Activity of Polyphenol Oxidase from Haas Avocado (1997), J. Agric. Food Chem., 45, 1091-1096.
Organisms: Persea americana
Substrates and products: 3,4-dihydroxyanisol + 1/2 O2 -> anisol o-quinone + H2O; 4-hydroxyanisol + 1/2 O2 -> 3,4-dihydoxyanisol + H2O
Specific activity: 442 µmol/min/mg (4-hydroxyanisol hydroxylation)
pH optimum: 5 (4-hydroxyanisol hydroxylation)
Purification: TX-114 extraction, partial purification

Pialis, P.; Saville, B.A. Production of L-DOPA from tyrosinase immobilized on nylon 6,6: enzyme stability and scaleup (1998), Enzyme Microb. Technol., 22, 261-268.
Organisms: Mushroom
Substrates and products: L-tyrosine + O2 <=> dopaquinone + H2O
kcat: 2.5 s-1 for L-tyrosinase (under 100 kPa O2); 19.5 s-1 for L-tyrosinase (under 21 kPa O2)
Stability: half-life depends on O2 pressure, 46 h under 21 kPa O2, 7.7 h under 100 kPa O2

Hata, S.; Azumi, K.; Yokosawa, H. Ascidian phenoloxidase: its release from hemocytes, isolation, characterization and physiological roles (1998), Comp. Biochem. Physiol. B, 119, 769-776.
Organisms: Halocynthia roretzi
Metals and ions: copper
Inhibitors (-): 1-Phenyl-2-thiourea; diethyldithiocarbamate (2 mM, complete inhibition, 1 mM Cu2+ restores activity to original level); DL-dithiothreitol (0.1 mM, complete inhibition); L-cysteine (0.1 mM, 86% inhibition); Metabisulfite (0.1 mM, 99% inhibition, 1 mM Cu2+ restores activity to original level); Na2S2O4 (0.1 mM, 30% inhibition)
Source tissue: hemocyte (enzyme is released in response to foreign materials such as sheep red blood cells and yeast cells as well as to allogenic hemocytes)
Subunits: monomer (1 * 62000, SDS-PAGE)
Molecular weight: 60000 Da (gel filtration); 62000 Da (1 * 62000, SDS-PAGE)
Purification: Sp-Sephadex, Sephadex G-100

Kong, K.H.; Lee, J.L.; Park, H.J.; Cho, S.H. Purification and characterization of the tyrosinase isozymes of pine needles (1998), Biochem. Mol. Biol. Int., 45, 717-724.
Organisms: Pinus densiflora
Protein: 3 isoenzymes
Substrates and products: (RS)-catechin + O2 -> ? (isoenzymes 1-3, 96, 104, and 168% of activity with L-dopa respectively); 3,4-dihydroxybenzoic acid + 1/2 O2 -> (3,4-dioxocyclohexa-1,5-dien-1-yl)acetic acid + H2O (isoenzymes 1-3, 22%, 13%, and 13% of L-dopa activity respectively); caffeic acid + 1/2 O2 -> caffeoyl quinone + H2O; catechol + 1/2 O2 -> 1,2-benzoquinone + H2O; chlorogenic acid + O2 -> chlorogenoquinone + H2O; D-catechin + O2 -> ? (isoenzymes 1, 2 and 3, 90%, 86% and 188% of L-dopa activity respectively); dopa + 1/2 O2 -> dopaquinone + H2O; L-epicatechin + O2 -> ? (isoenzyme 1, 150% of L-dopa activity, isoenzyme 2 and 3, 170% and 175% of activity with L-dopa respectively); orcin + O2 -> ? (isoenzymes 1-3, 41%, 33%, and 25% of activity with L-dopa respectively); p-coumaric acid + O2 + AH2 -> caffeic acid + H2O + A; pyrogallol + O2 -> ? (isoenzymes 1-3, 210%, 263%, and 225% of activity with L-dopa respectively); resorcinol + O2 -> ? (isoenzymes 1-3, 96%, 129%, and 100% of activity with L-dopa respectively); tyramine + O2 -> 4-(2-aminoethyl)cyclohexa-3,5-diene-1,2-dione + H2O (isoenzymes 1, 20% of L-dopa activity, isoenzyme2, 13% of activity with L-dopa, isoenzyme 3, 25% of activity with L-dopa)
Metals and ions: copper (1 mM, increase in activity); Fe3+ (1 mM, increase in activity); Mg2+ (1 mM, increase in activity)
Inhibitors (-): L-ascorbic acid (0.04 mM, complete inhibition)
KM: 8.7 mM for L-Dopa (isoenzyme 1); 9.3 mM for L-Dopa (isoenzyme 2); 10 mM for L-Dopa (isoenzyme 3)
Subunits: x * 55000, isoenzyme 2, SDS-PAGE; x * 45000, isoenzyme 3, SDS-PAGE; x * 65000, isoenzyme 1, SDS-PAGE
Molecular weight: 45000 Da (x * 45000, isoenzyme 3, SDS-PAGE); 55000 Da (x * 55000, isoenzyme 2, SDS-PAGE); 65000 Da (x * 65000, isoenzyme 1, SDS-PAGE)
pH optimum: 9-9.6 (isoenzymes 1-3)
Temperature optimum: 55-60 °C (isoenzymes 1-3)
Purification: Sephacryl S-200, Sephadex G-75, DEAE-Sephacel, isoenzymes 1-3

Rescigno, A.; Sanjust, E.; Soddu, G.; Rinaldi, A.C.; Sollai, F.; Curreli, N.; Rinaldi, A. Effect of 3-hydroxyanthranilic acid on mushroom tyrosinase activity (1998), Biochim. Biophys. Acta, 1384, 268-276.
Organisms: Agaricus bisporus
Substrates and products: 3-hydroxyanthranilic acid + O2 -> cinnabarinic acid + H2O; 4-tert-butylphenol + O2 -> 4-tert-butyl 1,2-benzoquinone + H2O; N-acetyl-L-tyrosine + O2 -> N-acetyl-dopaquinone + H2O
Activators (+): 3-hydroxyanthranilic acid (higher than 0.005 mM, 600% activation of N-acetyl-tyrosine hydroxylation, activation of 4-tert-butylphenol oxidation, shortens lag time of the enzyme)
KM: 0.016 mM for 4-tert-butylphenol; 0.78 mM for 3-hydroxyanthranilic acid

Espin, J.C.; Jolivet, S.; Wichers, H.J. Kinetic Study of the Oxidation of g-L-Glutaminyl-4-hydroxybenzene Catalyzed by Mushroom (Agaricus bisporus) Tyrosinase (1999), J. Agric. Food Chem., 47, 3495-3502.
Organisms: Agaricus bisporus
Reaction and mechanism: L-tyrosine + O2 = dopaquinone + H2O (reaction mechanism of monophenolase and diphenolase activity)
Substrates and products: gamma-L-glutaminyl-3,4-dihydroxybenzene + O2 -> gamma-L-glutaminyl-3,4-benzoquinone + H2O; gamma-L-glutaminyl-4-hydroxybenzene + O2 + AH2 -> gamma-L-glutaminyl-3,4-dihydroxybenzene + H2O + A
KM: 0.3 mM for gamma-L-Glutaminyl-4-hydroxybenzene; 0.5 mM for L-tyrosine; 1.5 mM for L-Dopa; 1.5 mM for O2 (substrate gamma-L-glutaminyl-4-hydroxybenzene); 2.1 mM for O2 (substrate L-tyrosine); 7.8 mM for gamma-L-glutaminyl-3,4-dihydroxybenzene; 38.2 mM for O2 (substrate L-dopa); 100.2 mM for O2 (substrate gamma-L-glutaminyl-3,4-dihydroxybenzene)

Chevalier, T.; de Rigal, D.; Mbeguie-A-Mbeguie, D.; Gauillard, F.; Richard.Forget, F.; Fils-Lycaon, B.R. Molecular cloning and characterization of apricot fruit polyphenol oxidase (1999), Plant Physiol., 119, 1261-1269.
Organisms: Prunus armeniaca
Protein: apricot, var Bergeron
Metals and ions: copper (enzyme contains 2 copper-binding domains)
Specific activity: 3432 µmol/min/mg
Source tissue: fruit (expressed at the immature-green stage of fruit development)
Post-translational modification: glycoprotein (enzyme contains 1 putative glycosylation site)
Subunits: x * 56200, mature enzyme, deduced from amino acid sequence
Molecular weight: 56200 Da (x * 56200, mature enzyme, deduced from amino acid sequence)
Cloning: cloning of cDNA
Purification: ammonium sulfat, Phenyl Sepharose, DEAE-Sepharose

Kong, K.H.; Park, S.Y.; Hong, M.P.; Cho, S.H. Expression and characterization of human tyrosinase from a bacterial expression system (2000), Comp. Biochem. Physiol. B, 125, 563-569.
Organisms: Homo sapiens
Inhibitors (-): 5-hydroxy-2-(hydroxymethyl)-2H-pyran-4-one (1.12 mM, 50% inhibition of recombinant enzyme); arbutin (3.7 mM, 50% inhibition of recombinant enzyme); glutathione (0.01 mM, 50% inhibition of recombinant enzyme); L-phenylalanine (8.34 mM, 50% inhibition of recombinant enzyme); Lactic acid (3.73 mM, 50% inhibition of recombinant enzyme)
KM: 0.17 mM for L-tyrosine (recombinant enzyme); 0.36 mM for L-Dopa (recombinant enzyme)
Specific activity: 26 µmol/min/mg (recombinant enzyme)
Subunits: x * 66000, recombinant enzyme, SDS-PAGE
Molecular weight: 66000 Da (x * 66000, recombinant enzyme, SDS-PAGE)
pH optimum: 7.5
pH range: 6.5-8.5 (less than 50% activity below pH 6.5 and above pH 8.5, L-dopa oxidation, recombinant enzyme)
Temperature optimum: 50 °C (L-dopa oxidation, recombinant enzyme)
Cloning: expression in Escherichia coli
Purification: recombinant His-tagged enzyme, DEAE-Sephacel, Ni2+-affinity column

Espin, J.C.; Varon, R.; Fenoll, L.G.; Gilabert, M.A.; Garcia-Ruiz, P.A.; Tudela, J.; Garcia-Canovas, F. Kinetic characterization of the substrate specificity and mechanism of mushroom tyrosinase (2000), Eur. J. Biochem., 267, 1270-1279.
Organisms: Agaricus bisporus
Reaction and mechanism: L-tyrosine + O2 = dopaquinone + H2O (proposed structural reaction mechanism for the monophenolase and diphenolase activity)
Substrates and products: 2 catechol + O2 <=> 2 1,2-benzoquinone + 2 H2O; 2 L-dopa + O2 <=> 2 dopaquinone + 2 H2O; 3,4-dihydroxyphenyl propionic acid + O2 <=> 2-(3,4-dioxocyclohexa-1,5-dien-1-yl)propionic acid + H2O; 4-ethoxyphenol + O2 -> ?; 4-hydroxyanisole + O2 <=> 3,4-dihydoxyanisol + H2O; 4-hydroxyphenyl acetic acid + O2 -> ?; 4-hydroxyphenyl propionic acid + O2 <=> 3,4-dihydroxyphenyl propionic acid + H2O; 4-methylcatechol + O2 -> 4-methyl-o-benzoquinone + H2O; 4-tert-butylcatechol + O2 <=> 4-tert-butyl-o-benzoquinone + H2O; dopa methyl ester + O2 <=> dopaquinone methyl ester + H2O; dopamine + O2 <=> dopamine quinone + H2O; L-alpha-methyl tyrosine + O2 <=> L-alpha-methyldopa + H2O; L-alpha-methyldopa + H2O <=> L-alpha-methyl tyrosine + O2; L-alpha-methyldopa + O2 <=> L-alpha-methyldopaquinone + H2O; L-DOPA + O2 <=> dopaquinone + H2O; L-isoproterenol + O2 <=> 1-[1-hydroxy-2-(propan-2-ylamino)ethyl]-3,4-dioxocyclohexa-1,5-diene + H2O; L-tyrosine + O2 <=> dopaquinone + H2O; L-tyrosine + O2 <=> L-DOPA + H2O; phenol + O2 -> ?; phenol + O2 <=> catechol + H2O; tyramine + O2 <=> dopamine + H2O
KM: 0.08 mM for 4-hydroxyanisole; 0.17 mM for 4-ethoxyphenol; 0.21 mM for L-tyrosine; 0.3 mM for catechol; 0.44 mM for 4-hydroxyphenyl propionic acid; 0.51 mM for tyramine; 0.7 mM for phenol; 0.8 mM for L-Dopa; 1 mM for dopa methyl ester; 1.2 mM for L-alpha-methyl tyrosine; 1.89 mM for 3,4-dihydroxyphenyl propionic acid; 1.91 mM for 4-hydroxyphenyl acetic acid; 2.2 mM for dopamine; 2.36 mM for 4-methylcatechol; 2.8 mM for 4-tert-butylcatechol; 5.1 mM for 3,4-dihydroxyphenyl propionic acid; 6.8 mM for L-alpha-methyldopa; 7.1 mM for L-isoproterenol
kcat: 0.6 s-1 for L-alpha-methyl tyrosine; 7.9 s-1 for L-tyrosine; 12.7 s-1 for phenol; 25.9 s-1 for tyramine; 29.4 s-1 for L-isoproterenol; 35.5 s-1 for dopa methyl ester; 44.3 s-1 for 4-hydroxyphenyl acetic acid; 44.3 s-1 for L-alpha-methyldopa; 66.7 s-1 for 4-hydroxyphenyl propionic acid; 107 s-1 for L-Dopa; 132 s-1 for 4-ethoxyphenol; 184 s-1 for 4-hydroxyanisole; 439 s-1 for dopamine; 554 s-1 for 3,4-dihydroxyphenyl propionic acid; 632 s-1 for 3,4-dihydroxyphenyl propionic acid; 642 s-1 for 4-tert-butylcatechol; 842 s-1 for 4-methylcatechol; 878 s-1 for catechol

Sugumaran, M.; Nellaiappan, K.; Valivittan, K. A new mechanism for the control of phenoloxidase activity: inhibition and complex formation with quinone isomerase (2000), Arch. Biochem. Biophys., 379, 252-260.
Organisms: Manduca sexta, Sarcophaga bullata
Inhibitors (-): quinone isomerase (part of a complex consisting of phenoloxidase, quinone isomerase and quinone methide isomerase) [Manduca sexta, Sarcophaga bullata]

Ito, M.; Oda, K. An organic solvent resistant tyrosinase from Streptomyces sp. REN-21: purification and characterization (2000), Biosci. Biotechnol. Biochem., 64, 261-267.
Organisms: Mushroom, Streptomyces sp.
Protein: REN-21, organic solvent resistant enzyme [Streptomyces sp.]
Substrates and products: D-dopa + 1/2 O2 <=> dopaquinone + H2O [Streptomyces sp.]; D-dopa + O2 <=> dopaquinone + H2O [Streptomyces sp.]; D-tyrosine + O2 <=> dopaquinone + H2O [Streptomyces sp.]; D-tyrosine + O2 <=> ? [Streptomyces sp.]; DL-dopa + 1/2 O2 <=> dopaquinone + H2O [Streptomyces sp.]; DL-DOPA + O2 <=> dopaquinone + H2O [Streptomyces sp.]; DL-tyrosine + O2 <=> dopaquinone + H2O [Streptomyces sp.]; L-epicatechin + O2 -> ? (155% of activity with L-dopa) [Streptomyces sp.]; L-tyrosine + O2 + AH2 -> L-dopa + H2O + A [Streptomyces sp.]
Inhibitors (-): 5-hydroxy-2-(hydroxymethyl)-2H-pyran-4-one [Streptomyces sp.]; arbutin (no inhibition by 1 mM arbutin) [Streptomyces sp.]; azide (no inhibition by sodium azide) [Streptomyces sp.]; diethyldithiocarbamate [Streptomyces sp.]; DL-dithiothreitol [Streptomyces sp.]; EDTA (no inhibition EDTA) [Streptomyces sp.]; ethanol (50% ethanol, 56% inhibition) [Streptomyces sp.]; L-cysteine [Streptomyces sp.]; methanol (50% inhibition in 50% methanol) [Streptomyces sp.]; not inhibited by 1 mM arbutin, or 0.2 mM Cu2+, Fe3+, Zn2+, Mg2+ and Ca2+ [Streptomyces sp.]
KM: 1.25 mM for L-tyrosine [Streptomyces sp.]; 1.64 mM for DL-tyrosine [Streptomyces sp.]; 1.98 mM for D-tyrosine [Streptomyces sp.]; 4.14 mM for L-Dopa [Streptomyces sp.]; 9.56 mM for DL-dopa [Streptomyces sp.]; 28.7 mM for D-Dopa [Streptomyces sp.]
kcat: 2.27 s-1 for D-tyrosine [Streptomyces sp.]; 74.2 s-1 for DL-tyrosine [Streptomyces sp.]; 81.4 s-1 for L-tyrosine [Streptomyces sp.]; 117 s-1 for D-Dopa [Streptomyces sp.]; 1120 s-1 for L-Dopa [Streptomyces sp.]; 1170 s-1 for DL-dopa [Streptomyces sp.]
Specific activity: 130 µmol/min/mg [Streptomyces sp.]
Subunits: x * 32000, SDS-PAGE [Streptomyces sp.]
Molecular weight: 32000 Da (x * 32000, SDS-PAGE) [Streptomyces sp.]
pH optimum: 7 (with L-dopa) [Streptomyces sp.]
Temperature optimum: 35 °C (with L-dopa) [Streptomyces sp.]; 40 °C [Mushroom]
Organic solvents: Acetone (no loss of activity after 20 h at 30°C in 20% acetone) [Streptomyces sp.]; dimethyl sulfoxide (no loss of activity after 20 h at 30°C in 20% dimethylsulfoxide) [Streptomyces sp.]; Ethanol (30% ethanol, 30°C, pH 7.0, 17% loss of activity after 20 h) [Streptomyces sp.]
Purification: ammonium sulfate, DEAE-cellulose, QAE-Sephadex A-50, Toyopearl HW-55 [Streptomyces sp.]

Perez-Gilabert, M.; Garcia Carmona, F. Characterization of catecholase and cresolase activities of eggplant polyphenol oxidase (2000), J. Agric. Food Chem., 48, 695-700.
Organisms: Solanum melongena
Substrates and products: 4-methylcatechol + O2 -> 4-methyl-o-benzoquinone + H2O (catecholase/cresolase activity ratio of 41); 4-tert-butylcatechol + O2 <=> 4-tert-butyl-o-benzoquinone + H2O
Inhibitors (-): 2,4,6-cycloheptatriene-1-one (1 mM, 91% inhibition of catecholase activity); 4-hexylresorcinol (1 mM, 65% inhibition of catecholase activity)
KM: 1 mM for 4-tert-butylcatechol; 2.7 mM for 4-methylcatechol
pH optimum: 5.5 (catecholase activity); 7.5 (cresolase activity)
pH range: 4-8 (pH 4.0: about 65% of maximal activity, pH 8.0: about 75% of maximal activity, catecholase activity)
Storage: -20°C, 50 mM phosphate buffer, pH 7.0, more than 3 months, no loss of activity

Kong, K.H.; Hong, M.P.; Choi, S.S.; Kim, Y.T.; Cho, S.H. Purification and characterization of a highly stable tyrosinase from Thermomicrobium roseum (2000), Biotechnol. Appl. Biochem., 31, 113-118.
Organisms: Thermomicrobium roseum
Protein: ATCC 27502
Substrates and products: (RS)-catechin + O2 -> ? (83% of activity with L-dopa); 4-hydroxybenzoic acid + O2 + AH2 -> 3,4-dihydroxybenzoic acid + H2O + A (50% of activity with L-dopa); caffeic acid + 1/2 O2 -> caffeoyl quinone + H2O (17% of activity with L-dopa); catechol + 1/2 O2 -> 1,2-benzoquinone + H2O (125% of activity with L-dopa); chlorogenic acid + O2 -> chlorogenoquinone + H2O (108% of activity with L-dopa); D-catechin + O2 -> ? (67% of activity with L-dopa); DL-epicatechin + O2 -> ? (91% of activity with L-dopa); dopa + 1/2 O2 -> dopaquinone + H2O; L-tyrosine + O2 + AH2 -> L-dopa + H2O + A (10% of activity with L-dopa); o-coumaric acid + O2 -> ? (58% of activity with L-dopa); orcin + O2 -> ? (42% of activity with L-dopa); phloroglucin + O2 -> ? (87% of activity with L-dopa); pyrogallol + O2 -> ? (417% of activity with L-dopa); resorcinol + O2 -> ? (67% of activity with L-dopa); tyramine + O2 -> 4-(2-aminoethyl)cyclohexa-3,5-diene-1,2-dione + H2O (67% of activity with L-dopa)
Metals and ions: copper (50% activation of L-dopa oxidation); K+ (50% activation of L-dopa oxidation); Mg2+ (33% activation of L-dopa oxidation)
Inhibitors (-): 2-mercaptoethanol (0.1 mM, complete inhibition); 5-hydroxy-2-(hydroxymethyl)-2H-pyran-4-one (1 mM, 50% inhibition of L-dopa oxidation); Cl- (1 mM, 35% inhibition of L-dopa oxidation); diethyldithiocarbamate (1 mM, complete inhibition of L-dopa oxidation); EDTA (1 mM, 71% inhibition of L-dopa oxidation); glutathione (1 mM, 86% inhibition of L-dopa oxidation)
KM: 0.18 mM for L-Dopa
Specific activity: 2.49 µmol/min/mg
Subunits: dimer (2 * 43000, SDS-PAGE)
Molecular weight: 43000 Da (2 * 43000, SDS-PAGE); 90000 Da (gel filtration)
pH optimum: 9.5
pH range: 7.5-10.5 (less than 50% activity below pH 7.5 and above pH 10.5, L-dopa oxidation at 50°C)
pH stability: 6 (4°C, 20 h, about 75% loss of activity below); 8.5-10 (4°C, 20 h, enzyme retains more than 70% of activity in the pH-range 8.5-10.0); 11 (4°C, 20 h, about 75% loss of activity above)
Purification: DEAE-Sephacel, Mono Q

Branza-Nichita, N.; Negroiu, G.; Petrescu, A.J.; Garman, E.F.; Platt, F.M.; Wormald, M.R.; Dwek, R.A.; Petrescu, S.M. Mutations at critical N-glycosylation sites reduce tyrosinase activity by altering folding and quality control (2000), J. Biol. Chem., 275, 8169-8175.
Organisms: Homo sapiens
Variants: N111Q (mutation in potential N-glycosylation site, 95% of wild-type L-dopa oxidase activity); N111Q/N337Q (mutations in potential N-glycosylation site, 95% of wild-type L-dopa oxidase activity); N111Q/N337Q/N371Q (mutations in potential N-glycosylation site, no L-dopa oxidase activity); N111Q/N371Q (mutations in potential N-glycosylation site, 59% of wild-type L-dopa oxidase activity); N337Q (mutation in potential N-glycosylation site, 93% of wild-type L-dopa oxidase activity); N337Q/N3711Q (mutations in potential N-glycosylation site, 37% of wild-type L-dopa oxidase activity); N371Q (mutation in potential N-glycosylation site, 64% of wild-type L-dopa oxidase activity); N86Q (mutation in potential N-glycosylation site, 70% of wild-type L-dopa oxidase activity); N86Q/N111Q (mutations in potential N-glycosylation site, 68% of wild-type L-dopa oxidase activity); N86Q/N111Q/N337Q (mutations in potential N-glycosylation site, no L-dopa oxidase activity); N86Q/N111Q/N337Q/N371Q (mutations in potential N-glycosylation site, no L-dopa oxidase activity); N86Q/N111Q/N371Q (mutations in potential N-glycosylation site, no L-dopa oxidase activity); N86Q/N337Q (mutations in potential N-glycosylation site, 35% of wild-type L-dopa oxidase activity); N86Q/N337Q/N371Q (mutations in potential N-glycosylation site, no L-dopa oxidase activity); N86Q/N371Q (mutations in potential N-glycosylation site, 30% of wild-type L-dopa oxidase activity, contains at least 3 times less copper than wild-type)
Cloning: expression of wild-type, N86Q, N111Q, N337Q, N371Q and several double and triple mutant enzymes derived from this single mutants in CHO cells